Reaction: NADP+ + 2'-Deoxymugineic acid <-> H+ + NADPH + 3''-Deamino-3''-oxonicotianamine (SABIO-RK)